Category: Protein tyrosine phosphatases non-receptor type
Organism: Homo sapiens
Source: HGNC, mainclass

Members (17):
1. PTPN1, PTPN11, PTPN12, PTPN13, PTPN14, PTPN18, PTPN2, PTPN20, PTPN21, PTPN22, PTPN23, PTPN3, PTPN4, PTPN5, PTPN6, PTPN7, PTPN9